Cholesterol (part 5 of 5)
Rattus norvegicus, Comparative Toxicogenomics Database, MeSH D002784

- Allopurinol inhibits the reaction [[Fructose results in decreased lipid homeostasis] which results in increased abundance of Cholesterol], in Serum (PMID 24491314)
- Allopurinol inhibits the reaction [[Streptozocin results in decreased lipid homeostasis] which results in increased abundance of Cholesterol], in Liver (PMID 23647015)
- [Arsenic results in decreased lipid homeostasis] which results in increased abundance of Cholesterol, in Mitochondria, Liver (PMID 24295472)
- Ascorbic Acid inhibits the reaction [[Arsenic results in decreased lipid homeostasis] which results in increased abundance of Cholesterol], in Mitochondria, Liver (PMID 24295472)
- Atorvastatin inhibits the reaction [[Cholesterol co-treated with Cholic Acid] results in decreased lipid homeostasis], in Liver (PMID 30273964)
- Atorvastatin inhibits the reaction [[[Cholesterol co-treated with Cholic Acid] results in decreased lipid homeostasis] which results in increased abundance of Cholesterol], in Liver (PMID 30273964)
- Atorvastatin inhibits the reaction [[[Cholesterol co-treated with Cholic Acid] results in decreased lipid homeostasis] which results in increased abundance of Triglycerides], in Liver (PMID 30273964)
- [Cholesterol co-treated with Cholic Acid] results in decreased lipid homeostasis, in Liver (PMID 30273964)
- [[Cholesterol co-treated with Cholic Acid] results in decreased lipid homeostasis] which results in increased abundance of Cholesterol, in Liver (PMID 30273964)
- [[Cholesterol co-treated with Cholic Acid] results in decreased lipid homeostasis] which results in increased abundance of Triglycerides, in Liver (PMID 30273964)
- [Cholesterol co-treated with Ergosterol] results in decreased lipid homeostasis, in Serum (PMID 25833014)
- [[Cholesterol co-treated with Ergosterol] results in decreased lipid homeostasis] which results in decreased abundance of Cholesterol, HDL, in Serum (PMID 25833014)
- [[Cholesterol co-treated with Ergosterol] results in decreased lipid homeostasis] which results in increased abundance of Cholesterol, in Serum (PMID 25833014)
- [[Cholesterol co-treated with Ergosterol] results in decreased lipid homeostasis] which results in increased abundance of Triglycerides, in Serum (PMID 25833014)
- [Cholesterol, Dietary results in decreased lipid homeostasis] which results in increased abundance of Cholesterol, in Plasma (PMID 15670042)
- diallyl trisulfide inhibits the reaction [[Arsenic results in decreased lipid homeostasis] which results in increased abundance of Cholesterol], in Mitochondria, Liver (PMID 24295472)
- [Fructose results in decreased lipid homeostasis] which results in increased abundance of Cholesterol, in Serum (PMID 24491314)
- [PQQ Cofactor results in increased lipid homeostasis] which results in decreased abundance of Cholesterol, in Liver (PMID 25843018)
- [PQQ Cofactor results in increased lipid homeostasis] which results in decreased abundance of Cholesterol, in Plasma (PMID 25843018)
- Proanthocyanidins inhibits the reaction [[Cholesterol co-treated with Cholic Acid] results in decreased lipid homeostasis], in Liver (PMID 30273964)
- Proanthocyanidins inhibits the reaction [[[Cholesterol co-treated with Cholic Acid] results in decreased lipid homeostasis] which results in increased abundance of Cholesterol], in Liver (PMID 30273964)
- Proanthocyanidins inhibits the reaction [[[Cholesterol co-treated with Cholic Acid] results in decreased lipid homeostasis] which results in increased abundance of Triglycerides], in Liver (PMID 30273964)
- Quercetin inhibits the reaction [[Fructose results in decreased lipid homeostasis] which results in increased abundance of Cholesterol], in Serum (PMID 24491314)
- Quercetin inhibits the reaction [[Streptozocin results in decreased lipid homeostasis] which results in increased abundance of Cholesterol], in Serum (PMID 23647015)
- Quercetin inhibits the reaction [[Streptozocin results in decreased lipid homeostasis] which results in increased abundance of Cholesterol], in Liver (PMID 23647015)
- [Quercetin results in increased lipid homeostasis] which results in decreased abundance of Cholesterol, in Serum (PMID 18551111)
- Resveratrol inhibits the reaction [[Cholesterol co-treated with Ergosterol] results in decreased lipid homeostasis], in Serum (PMID 25833014)
- Resveratrol inhibits the reaction [[[Cholesterol co-treated with Ergosterol] results in decreased lipid homeostasis] which results in decreased abundance of Cholesterol, HDL], in Serum (PMID 25833014)
- Resveratrol inhibits the reaction [[[Cholesterol co-treated with Ergosterol] results in decreased lipid homeostasis] which results in increased abundance of Cholesterol], in Serum (PMID 25833014)
- Resveratrol inhibits the reaction [[[Cholesterol co-treated with Ergosterol] results in decreased lipid homeostasis] which results in increased abundance of Triglycerides], in Serum (PMID 25833014)
- [Streptozocin results in decreased lipid homeostasis] which results in increased abundance of Cholesterol, in Serum (PMID 23647015)
- [Streptozocin results in decreased lipid homeostasis] which results in increased abundance of Cholesterol, in Liver (PMID 23647015)
- [Cadmium affects lipid metabolic process] which results in increased abundance of Cholesterol, in Serum (PMID 34237468)
- [[Cadmium Chloride results in increased abundance of Cadmium] which affects lipid metabolic process] which results in increased abundance of Cholesterol, in Serum (PMID 38712533)
- [[Cadmium Chloride results in increased abundance of Cadmium] which affects lipid metabolic process] which results in increased abundance of Cholesterol, in Adipose Tissue, White (PMID 38712533)
- [[Cadmium Chloride results in increased abundance of Cadmium] which affects lipid metabolic process] which results in increased abundance of Cholesterol, in Liver (PMID 38712533)
- Cadmium promotes the reaction [[Dietary Fats affects lipid metabolic process] which results in increased abundance of Cholesterol], in Serum (PMID 39142430)
- Cadmium promotes the reaction [[Dietary Fats affects lipid metabolic process] which results in increased abundance of Cholesterol], in Liver (PMID 39142430)
- [Carnitine affects lipid metabolic process] which results in decreased abundance of Cholesterol, in Serum (PMID 25669660)
- [Carnitine affects lipid metabolic process] which results in decreased abundance of Cholesterol, in Liver (PMID 25669660)
- [Carnitine affects lipid metabolic process] which results in decreased abundance of Cholesterol, in Kidney (PMID 25669660)
- [Dietary Fats affects lipid metabolic process] which results in increased abundance of Cholesterol, in Serum (PMID 39142430)
- [Dietary Fats affects lipid metabolic process] which results in increased abundance of Cholesterol, in Liver (PMID 39142430)
- Gallic Acid inhibits the reaction [[Cadmium affects lipid metabolic process] which results in increased abundance of Cholesterol], in Serum (PMID 34237468)
- alpha-Linolenic Acid inhibits the reaction [Cholesterol results in increased lipid oxidation], in Brain, Microvessels (PMID 30672636)
- alpha-Linolenic Acid inhibits the reaction [[Cholesterol results in increased lipid oxidation] which results in increased abundance of Malondialdehyde], in Brain, Microvessels (PMID 30672636)
- Atorvastatin inhibits the reaction [[Cholesterol co-treated with Cholic Acid] results in increased lipid oxidation], in Liver (PMID 30273964)
- Atorvastatin inhibits the reaction [[[Cholesterol co-treated with Cholic Acid] results in increased lipid oxidation] which results in increased abundance of Malondialdehyde], in Liver (PMID 30273964)
- [Cholesterol co-treated with Cholic Acid] results in increased lipid oxidation, in Liver (PMID 30273964)
- [[Cholesterol co-treated with Cholic Acid] results in increased lipid oxidation] which results in increased abundance of Malondialdehyde, in Liver (PMID 30273964)
- [Cholesterol co-treated with Ergosterol] results in increased lipid oxidation, in Serum (PMID 25833014)
- [[Cholesterol co-treated with Ergosterol] results in increased lipid oxidation] which results in increased abundance of Malondialdehyde, in Serum (PMID 25833014)
- Cholesterol results in increased lipid oxidation, in Brain, Microvessels (PMID 30672636)
- [Cholesterol results in increased lipid oxidation] which results in increased abundance of Malondialdehyde, in Brain, Microvessels (PMID 30672636)
- Particulate Matter promotes the reaction [Cholesterol results in increased lipid oxidation], in Brain, Microvessels (PMID 30672636)
- Particulate Matter promotes the reaction [[Cholesterol results in increased lipid oxidation] which results in increased abundance of Malondialdehyde], in Brain, Microvessels (PMID 30672636)
- Proanthocyanidins inhibits the reaction [[Cholesterol co-treated with Cholic Acid] results in increased lipid oxidation], in Liver (PMID 30273964)
- Proanthocyanidins inhibits the reaction [[[Cholesterol co-treated with Cholic Acid] results in increased lipid oxidation] which results in increased abundance of Malondialdehyde], in Liver (PMID 30273964)
- Resveratrol inhibits the reaction [[Cholesterol co-treated with Ergosterol] results in increased lipid oxidation], in Serum (PMID 25833014)
- Resveratrol inhibits the reaction [[[Cholesterol co-treated with Ergosterol] results in increased lipid oxidation] which results in increased abundance of Malondialdehyde], in Serum (PMID 25833014)
- [Cholesterol co-treated with Cholic Acid co-treated with Methionine] results in increased membrane lipid catabolic process, in Liver (PMID 11944195)
- [Cholic Acid co-treated with Cholesterol co-treated with Sunflower Oil] results in increased membrane lipid catabolic process, in Kidney (PMID 17124636)
- [Niacin co-treated with chromic chloride] inhibits the reaction [[Cholic Acid co-treated with Cholesterol co-treated with Sunflower Oil] results in increased membrane lipid catabolic process], in Kidney (PMID 17124636)
- [3-(1-azepanylsulfonyl)-N-(3-bromphenyl)benzamide results in increased negative regulation of cholesterol biosynthetic process] which results in decreased abundance of Cholesterol, in Neurons, Cells, Cultured (PMID 21370928)
- [[alisol A co-treated with alisol A 24-acetate co-treated with alisol B co-treated with alisol B 23-acetate co-treated with alisol C 23-acetate co-treated with alisol F co-treated with alisol F 24-acetate] results in increased negative regulation of cholesterol biosynthetic process] which results in decreased abundance of Cholesterol, in Serum (PMID 33035272)
- alpha-Linolenic Acid inhibits the reaction [Cholesterol promotes the reaction [Particulate Matter results in increased negative regulation of superoxide dismutase activity]], in Brain, Microvessels (PMID 30672636)
- Cholesterol promotes the reaction [Particulate Matter results in increased negative regulation of superoxide dismutase activity], in Brain, Microvessels (PMID 30672636)
- [bisphenol A results in increased positive regulation of cholesterol biosynthetic process] which results in increased abundance of Cholesterol, in Liver, Hepatocytes (PMID 38029875)
- [Doxorubicin results in increased positive regulation of cholesterol biosynthetic process] which results in increased abundance of Cholesterol, in Serum (PMID 19558898)
- Glycyrrhizic Acid inhibits the reaction [[Doxorubicin results in increased positive regulation of cholesterol biosynthetic process] which results in increased abundance of Cholesterol], in Serum (PMID 19558898)
- [Caffeine results in increased positive regulation of cholesterol metabolic process] which results in increased abundance of Cholesterol, in Adrenal Glands (PMID 29958987)
- Lipopolysaccharides inhibits the reaction [[Caffeine results in increased positive regulation of cholesterol metabolic process] which results in increased abundance of Cholesterol], in Adrenal Glands (PMID 29958987)
- [Lipopolysaccharides results in increased positive regulation of cholesterol metabolic process] which results in increased abundance of Cholesterol, in Adrenal Glands (PMID 29958987)
- Cholesterol promotes the reaction [Hydrogen Peroxide results in increased positive regulation of Fas signaling pathway], in Erythrocytes (PMID 20946910)
- Cholesterol results in increased positive regulation of Fas signaling pathway, in Erythrocytes (PMID 20946910)
- Hydrogen Peroxide promotes the reaction [Cholesterol results in increased positive regulation of Fas signaling pathway], in Erythrocytes (PMID 20946910)
- [Cholesterol co-treated with Ergosterol] results in decreased positive regulation of glutathione peroxidase activity, in Serum (PMID 25833014)
- Resveratrol inhibits the reaction [[Cholesterol co-treated with Ergosterol] results in decreased positive regulation of glutathione peroxidase activity], in Serum (PMID 25833014)
- [[Mechlorethamine affects regulation of lipid metabolic process] results in increased secretion of [Phospholipids co-treated with Cholesterol]] which results in increased positive regulation of macrophage derived foam cell differentiation, in Lung, Macrophages, Alveolar (PMID 31428777)
- [Dietary Fats co-treated with Cholesterol] results in increased positive regulation of MAPK cascade, in Brain (PMID 30695686)
- Selenium inhibits the reaction [[Dietary Fats co-treated with Cholesterol] results in increased positive regulation of MAPK cascade], in Brain (PMID 30695686)
- alpha-Linolenic Acid inhibits the reaction [Cholesterol results in increased positive regulation of NAD(P)H oxidase activity], in Brain, Microvessels (PMID 30672636)
- Cholesterol promotes the reaction [Particulate Matter results in increased positive regulation of NAD(P)H oxidase activity], in Brain, Microvessels (PMID 30672636)
- Cholesterol results in increased positive regulation of NAD(P)H oxidase activity, in Brain, Microvessels (PMID 30672636)
- Particulate Matter promotes the reaction [Cholesterol results in increased positive regulation of NAD(P)H oxidase activity], in Brain, Microvessels (PMID 30672636)
- [Dietary Fats co-treated with Cholesterol] results in increased positive regulation of necrotic cell death, in Hippocampus, Pyramidal Cells (PMID 30695686)
- Selenium inhibits the reaction [[Dietary Fats co-treated with Cholesterol] results in increased positive regulation of necrotic cell death], in Hippocampus, Pyramidal Cells (PMID 30695686)
- [Dietary Fats co-treated with Cholesterol] results in increased positive regulation of neuron death, in Frontal Lobe (PMID 30695686)
- Selenium inhibits the reaction [[Dietary Fats co-treated with Cholesterol] results in increased positive regulation of neuron death], in Frontal Lobe (PMID 30695686)
- [Cholesterol co-treated with Ergosterol] results in increased positive regulation of p38MAPK cascade, in Aorta, Thoracic (PMID 25833014)
- Resveratrol inhibits the reaction [[Cholesterol co-treated with Ergosterol] results in increased positive regulation of p38MAPK cascade], in Aorta, Thoracic (PMID 25833014)
- benzoylcarbonyl-aspartyl-glutamyl-valyl-aspartyl-fluoromethyl ketone inhibits the reaction [[Hydrogen Peroxide co-treated with Cholesterol] results in decreased positive regulation of phospholipid scramblase activity], in Erythrocytes (PMID 20946910)
- [Hydrogen Peroxide co-treated with Cholesterol] results in decreased positive regulation of phospholipid scramblase activity, in Erythrocytes (PMID 20946910)
- benzoylcarbonyl-aspartyl-glutamyl-valyl-aspartyl-fluoromethyl ketone inhibits the reaction [[Hydrogen Peroxide co-treated with Cholesterol] results in decreased positive regulation of phospholipid translocation], in Erythrocytes (PMID 20946910)
- [Hydrogen Peroxide co-treated with Cholesterol] results in decreased positive regulation of phospholipid translocation, in Erythrocytes (PMID 20946910)
- alpha-Linolenic Acid inhibits the reaction [Cholesterol promotes the reaction [Particulate Matter results in increased positive regulation of reactive oxygen species biosynthetic process]], in Brain, Microvessels (PMID 30672636)
- alpha-Linolenic Acid inhibits the reaction [Cholesterol results in increased positive regulation of reactive oxygen species biosynthetic process], in Brain, Microvessels (PMID 30672636)
- Cholesterol promotes the reaction [Particulate Matter results in increased positive regulation of reactive oxygen species biosynthetic process], in Brain, Microvessels (PMID 30672636)
- Cholesterol results in increased positive regulation of reactive oxygen species biosynthetic process, in Brain, Microvessels (PMID 30672636)
- Particulate Matter promotes the reaction [Cholesterol results in increased positive regulation of reactive oxygen species biosynthetic process], in Brain, Microvessels (PMID 30672636)
- [Cholesterol co-treated with Ergosterol] results in decreased positive regulation of superoxide dismutase activity, in Serum (PMID 25833014)
- Resveratrol inhibits the reaction [[Cholesterol co-treated with Ergosterol] results in decreased positive regulation of superoxide dismutase activity], in Serum (PMID 25833014)
- bisphenol A inhibits the reaction [Cholesterol results in increased progesterone biosynthetic process], in Granulosa Cells, Cells, Cultured (PMID 28859904)
- Cholesterol results in increased progesterone biosynthetic process, in Granulosa Cells, Cells, Cultured (PMID 28859904)
- beta-ionone inhibits the reaction [[[Diethylnitrosamine co-treated with 2-Acetylaminofluorene] affects regulation of cholesterol metabolic process] which results in increased abundance of Cholesterol], in Plasma (PMID 20435455)
- [Carbon Tetrachloride affects regulation of cholesterol metabolic process] which results in increased abundance of Cholesterol, in Serum (PMID 31918260)
- [[Dietary Fats co-treated with Fructose] affects regulation of cholesterol metabolic process] which results in increased abundance of Cholesterol, in Serum (PMID 32547146)
- [[Dietary Fats co-treated with Fructose] affects regulation of cholesterol metabolic process] which results in increased abundance of Cholesterol, in Liver (PMID 32547146)
- [[Diethylnitrosamine co-treated with 2-Acetylaminofluorene] affects regulation of cholesterol metabolic process] which results in increased abundance of Cholesterol, in Plasma (PMID 20435455)
- Glycyrrhizic Acid inhibits the reaction [[Carbon Tetrachloride affects regulation of cholesterol metabolic process] which results in increased abundance of Cholesterol], in Serum (PMID 31918260)
- [guaijaverin affects regulation of cholesterol metabolic process] which results in decreased abundance of Cholesterol, in Plasma (PMID 30371987)
- [inotodiol affects regulation of cholesterol metabolic process] which results in decreased abundance of Cholesterol, in Plasma (PMID 29331760)
- kukoamine B inhibits the reaction [[[Dietary Fats co-treated with Fructose] affects regulation of cholesterol metabolic process] which results in increased abundance of Cholesterol], in Serum (PMID 32547146)
- kukoamine B inhibits the reaction [[[Dietary Fats co-treated with Fructose] affects regulation of cholesterol metabolic process] which results in increased abundance of Cholesterol], in Liver (PMID 32547146)
- Silybin inhibits the reaction [[Carbon Tetrachloride affects regulation of cholesterol metabolic process] which results in increased abundance of Cholesterol], in Serum (PMID 31918260)
- [chiglitazar affects regulation of lipid metabolic process] which affects the abundance of Cholesterol, in Plasma (PMID 16751799)
- [chiglitazar affects regulation of lipid metabolic process] which results in decreased abundance of Cholesterol, in Liver (PMID 16751799)
- [Dietary Fats affects regulation of lipid metabolic process] which results in increased abundance of Cholesterol, in Serum (PMID 33262480)
- [[Dietary Sucrose co-treated with lard] affects regulation of lipid metabolic process] which results in increased abundance of Cholesterol, in Serum (PMID 32581811)
- [Mechlorethamine affects regulation of lipid metabolic process] results in increased secretion of [Phospholipids co-treated with Cholesterol], in Lung (PMID 31428777)
- [[Mechlorethamine affects regulation of lipid metabolic process] results in increased secretion of [Phospholipids co-treated with Cholesterol]] which results in increased expression of CD163 mRNA, in Lung, Macrophages, Alveolar (PMID 31428777)
- [[Mechlorethamine affects regulation of lipid metabolic process] results in increased secretion of [Phospholipids co-treated with Cholesterol]] which results in increased expression of CX3CR1 mRNA, in Lung, Macrophages, Alveolar (PMID 31428777)
- [[Mechlorethamine affects regulation of lipid metabolic process] results in increased secretion of [Phospholipids co-treated with Cholesterol]] which results in increased expression of IL10 mRNA, in Lung, Macrophages, Alveolar (PMID 31428777)
- [[Mechlorethamine affects regulation of lipid metabolic process] results in increased secretion of [Phospholipids co-treated with Cholesterol]] which results in increased expression of NOS2 mRNA, in Lung, Macrophages, Alveolar (PMID 31428777)
- [[Mechlorethamine affects regulation of lipid metabolic process] results in increased secretion of [Phospholipids co-treated with Cholesterol]] which results in increased expression of PTGS2 mRNA, in Lung, Macrophages, Alveolar (PMID 31428777)
- nuciferine inhibits the reaction [[Dietary Fats affects regulation of lipid metabolic process] which results in increased abundance of Cholesterol], in Serum (PMID 33262480)
- nuciferine inhibits the reaction [[[Dietary Sucrose co-treated with lard] affects regulation of lipid metabolic process] which results in increased abundance of Cholesterol], in Serum (PMID 32581811)
- Simvastatin inhibits the reaction [[Dietary Fats affects regulation of lipid metabolic process] which results in increased abundance of Cholesterol], in Serum (PMID 33262480)
- [Vitamin E affects regulation of metabolic process] which results in decreased abundance of Cholesterol, in Serum (PMID 28923436)
- [Acetylcysteine co-treated with Atorvastatin] inhibits the reaction [[sodium arsenite results in decreased regulation of plasma membrane sterol distribution] which results in increased abundance of Cholesterol], in Erythrocytes (PMID 20946910)
- Atorvastatin inhibits the reaction [[sodium arsenite results in decreased regulation of plasma membrane sterol distribution] which results in increased abundance of Cholesterol], in Erythrocytes (PMID 20946910)
- [sodium arsenite results in decreased regulation of plasma membrane sterol distribution] which results in increased abundance of Cholesterol, in Erythrocytes (PMID 20946910)
- Cholesterol results in increased response to xenobiotic stimulus, in Brain, Microvessels (PMID 30672636)
- [Cholesterol results in increased response to xenobiotic stimulus] which results in increased susceptibility to Particulate Matter, in Brain, Microvessels (PMID 30672636)
- Metformin inhibits the reaction [[[Streptozocin co-treated with Coconut Oil co-treated with Cholesterol] affects triglyceride metabolic process] which results in increased abundance of Triglycerides], in Plasma (PMID 31877369)
- Plant Extracts inhibits the reaction [[[Streptozocin co-treated with Coconut Oil co-treated with Cholesterol] affects triglyceride metabolic process] which results in increased abundance of Triglycerides], in Plasma (PMID 31877369)
- [Streptozocin co-treated with Coconut Oil co-treated with Cholesterol] affects triglyceride metabolic process, in Plasma (PMID 31877369)
- [[Streptozocin co-treated with Coconut Oil co-treated with Cholesterol] affects triglyceride metabolic process] which results in increased abundance of Triglycerides, in Plasma (PMID 31877369)
- benzoylcarbonyl-aspartyl-glutamyl-valyl-aspartyl-fluoromethyl ketone inhibits the reaction [[Hydrogen Peroxide co-treated with Cholesterol] results in increased vesicle budding from membrane], in Erythrocytes (PMID 20946910)
- [Hydrogen Peroxide co-treated with Cholesterol] results in increased vesicle budding from membrane, in Erythrocytes (PMID 20946910)
